CTP biosynthesis via de novo pathway in Thermofilum pendens (strain DSM 2475 / Hrk 5)

Class: Pyrimidine metabolism

Sub-pathway: UDP from UMP (UMPK route)
Step 1 of 1: Uridylate kinase, gene pyrH (Tpen_0518), UniProt A1RXJ4, EC 2.7.4.22
  UMP + ATP = UDP + ADP [RHEA:24400]
  Regulation: Inhibited by UTP.
  Location: Cytoplasm
  Evidence for the pathway: by sequence model
